Formation of the canonical BAF (cBAF) complex

Organism: Homo sapiens
Source: Reactome R-HSA-9933937

Part of: SWI/SNF chromatin remodelers

The mammalian canonical BRG1-associated factors (BAF) complex is the paralog of the budding yeast SWI/SNF complex. cBAF is smaller and more abundant than the related polybromo-associated BAF (pBAF) complex. Shared between the two complexes are proteins (or members of protein families) that make up the core of both complexes, including SMARCC and SMARCD proteins, the catalytic subunits SMARCA4 (BRG1) or SMARCA2 (BRM), ACTB, ACTL6A/B and BCL7A/B/C (Wang, Cote et al, 1996; Wang, Xue et al, 1996; Mashtalir et al, 2018; Mashtalir et al, 2020; He et al, 2020; reviewed in Mittal and Robert2, 2020; Cenik and Shilatifard, 2021; Wang and Tang, 2023). Distinguishing components of the cBAF complex include ARID1A or ARID1B, and DPF1/2/3, and SS18 or SS18L1 (shared with ncBAF, described below) (reviewed in Mittal and Roberts, 2020; Cenik and Shilatifard, 2021; Innis and Cabot; 2020; Wang and Tang, 2023).
Mammalian cBAF complexes are required for chromatin remodelling and oppose polycomb repression (Kadoch et al, 2017; Stanton et al, 2017; Wilson et al, 2010). Unlike in yeast, however, mammalian cBAF complexes are able to support both gene activation and repression (Boyer et al, 2005; Ho et al, 2009).
PMID: 32958894, 20951942, 32303701, 16153702, 19279218, 37031881, 33053319, 33143733, 27941796, 30343899, 27941795, 8804307, 32001526, 8895581

Steps in order:

Reaction 1: SMARCD1 binds SMARCC1 homodimer
The initiating step in the assembly of a SWI/SNF complex is the formation trimer consisting of two SMARCC and a single SMARCD protein (Mashtalir et al, 2018). Based on studies in mouse, the canonical BAF complexes found in embryonic stem cells form around a core of a homodimer of SMARCC1 (BAF155) and SMARCD1 (BAF60A) to the exclusion of SMARCC2 (BAF170) and SMARCD2 or SMARCD3 (BAF 60B and BAF60C, respectively) (Ho et al, 2009).
Reaction: SMARCD1 + 2 SMARCC1 -> SMARCC1 dimer:SMARCD1
Location: nucleoplasm
Where:
  SMARCC1 dimer:SMARCD1 = complex of SMARCD1, 2 SMARCC1
PMID: 30343899, 19279220
Leads to: step 2

Reaction 2: SMARCE1 and SMARCB1 bind SMARCC1 dimer:SMARCD1
After formation of the cBAF core trimer consisting of SMARCC1 and SMARCD1, SMARCE1 and SMARCB1 are recruited (Mashtalir et al, 2018). Crosslinking and knockout studies indicate that the SMARCE1 subunit of the cBAF complex is directly recruited through interaction with the SMARCC1 dimer (Mashtalir et al, 2018; Mashtalir et al, 2020). Together, the SMARCC homodimer, SMARCD1, SMARCE1 and SMARCB1 form the cBAF core module that lies adjacent to the nucleosome (Nakayama et al, 2017; Mashtalir et al, 2018; Mashtalir et al, 2020; He et al, 2020). Knockdown of SMARCE1 destabilizes cBAF complex assembly, particularly affecting the recruitment of ARID subunits, while knockdown of SMARCB1 shows minimal effect on cBAF complex assembly but more pronounced effects on pBAF assembly. SMARCE1 and SMARCB1 are dispensable for the assembly of the ncBAF complex (Mashtalir et al, 2018). SMARCB1 has a positive C-terminal alpha-helix that mediates contacts with acidic patches on the nucleosome (He et al, 2020; Mashtalir et al, 2020). Mutations in SMARCB1, common in pediatric rhabdoid tumors, affect the targeting of the SWI/SNF complex to enhancers such that recruitment at "super-enhancers" is maintained at the expense of regular, non-super-enhancer regions (Wang et al, 2017; Nakayama et al, 2017).
Reaction: SMARCB1 + SMARCE1 + SMARCC1 dimer:SMARCD1 -> SMARCC1 dimer:SMARCD1:SMARCE1:SMARCB1
Location: nucleoplasm
Where:
  SMARCC1 dimer:SMARCD1:SMARCE1:SMARCB1 = complex of SMARCB1, SMARCE1, SMARCC1 dimer:SMARCD1
PMID: 28945250, 33053319, 30343899, 32001526, 27941797
Leads to: step 3

Reaction 3: ARID1 binds SMARCC1 dimer:SMARCD1:SMARCE1:SMARCB1
Recruitment of ARID1A or ARID1B to the forming cBAF complex represent a branching point that distinguishes it from pBAF, which contains ARID2 (Mashtalir et al, 2018; Mashtalir et al, 2020; He et al, 2020; Euskirchen et al, 2012). ARID1A and ARID1B extensively cross-link with core components of the assembling complex including SMARCC, SMARCD, SMARCB1 and SMARCE1 (Mashtalir et al, 2018). The ARID subunit in turn is responsible for making many of the contacts with the catalytic ATPase module as well as non-specifically with DNA (Mashtalir et al, 2018; Mashtalir et al 2020; reviewed in Euskirchen et al, 2012).
The functions of ARID1A- versus ARID1B -containing complexes are overlapping yet distinct, with both shared and unique genomic targets and different expression patterns. ARID1A expression is high in embryonic stem cells and ARID1B expression is activated during differentiation (Staahl et al, 2013; Staahl and Crabtree, 2013; Raab et al, 2015; reviewed in Pagliaroli and Trizzino, 2021). ARID1A and ARID1B are highly mutated in many cancers and in a range of neurodevelopmental disorders (reviewed in Bogershausen and Wollnick, 2018; Pagliaroli and Trizzino, 2021; Cenik and Shilatifard, 2021; Wang and Tang, 2023)
Reaction: ARID1A,B + SMARCC1 dimer:SMARCD1:SMARCE1:SMARCB1 -> SMARCC1 dimer:SMARCD1:SMARCE1:SMARCB1:ARID1
Location: nucleoplasm
Where:
  ARID1A,B = any of ARID1A, ARID1B
  SMARCC1 dimer:SMARCD1:SMARCE1:SMARCB1:ARID1 = complex of ARID1A,B, SMARCC1 dimer:SMARCD1:SMARCE1:SMARCB1
PMID: 33053319, 22952240, 30343899, 26716708, 32958894, 24090879, 33748136, 23785148, 32001526, 30123105, 37031881
Leads to: step 4

Reaction 4: DPF1,2,3 binds SMARCC1 dimer:SMARCD1:SMARCE1:SMARCB1:ARID1
cBAF assembly continues with the addition of a DPF protein (Double PHD Finger), a defining constituent of the complex (Mashtalir et al, 2018; Mashtalir et al, 2020). Three mutually exclusive DPF proteins may form part of the cBAF complex, DPF1 (also known as BAF45B), DPF2 (BAF45D) or DPF3 (BAF45C). The DPF subunit forms part of the base module of the SWI/SNF complex that contacts the nucleosome, and DPF proteins are recruited through interaction with ARID and SMARCC proteins (He et al, 2020). DPF proteins bind to acetylated tails of histone H3 and H4 (Hyun et al, 2024; Lange et al, 2008; Huber et al, 2017). Selective incorporation of DPF1, 2 or 3 in the cBAF complex may reflect cell type specificity or stage in development (Lange et al, 2008 Lessard et al, 2007).
Reaction: DPF1,2,3 + SMARCC1 dimer:SMARCD1:SMARCE1:SMARCB1:ARID1 -> SMARCC1 dimer:SMARCD1:SMARCE1:SMARCB1:ARID1:DPF1,2,3
Location: nucleoplasm
Where:
  DPF1,2,3 = any of DPF1, DPF2, DPF3
  SMARCC1 dimer:SMARCD1:SMARCE1:SMARCB1:ARID1:DPF1,2,3 = complex of DPF1,2,3, ARID1A,B, SMARCC1 dimer:SMARCD1:SMARCE1:SMARCB1
PMID: 33053319, 30343899, 17640523, 32001526, 39511190, 18765789, 28533407
Leads to: step 5

Reaction 5: SS18-containing ATPase complex binds SMARCC1 dimer:SMARCD1:SMARCE1:SMARCB1:ARID1:DPF1,2,3
Isolation of SMARC4A-containing complexes suggests that the ATPase module of cBAF, pBAF and ncBAF complexes exist as discrete, isolatable complexes. The ATPase modules of cBAF and ncBAF are the same, and consist of SMARCA2/4, a dimer of ACTB and ACTL6A/B (which together form the actin-related protein or ARP module linking the catalytic core of the SWI/SNF complex to the core/base module), the BCL7 proteins and SS18 (Kadoch et al, 2013; Mashtalir et al, 2018; Mashtalir et al, 2020; He et al, 2020; reviewed in Eustermann et al, 2024).
Reaction: SMARCC1 dimer:SMARCD1:SMARCE1:SMARCB1:ARID1:DPF1,2,3 + SS18 ATPase complex -> cBAF
Location: nucleoplasm
Where:
  SS18 ATPase complex = complex of BCL7A,B,C, ACTL6A, ACTB, SS18,SS18L1, SMARCA2,SMARCA4
  BCL7A,B,C = any of BCL7A, BCL7B, BCL7C
  SS18,SS18L1 = any of SS18, SS18L1
  SMARCA2,SMARCA4 = any of SMARCA2, SMARCA4
  cBAF = complex of DPF1,2,3, ARID1A,B, SS18 ATPase complex, SMARCC1 dimer:SMARCD1:SMARCE1:SMARCB1
PMID: 33053319, 30343899, 32001526, 38081975, 23644491

Genes (18): ACTB, ACTL6A, ARID1A, ARID1B, BCL7A, BCL7B, BCL7C, DPF1, DPF2, DPF3, SMARCA2, SMARCA4, SMARCB1, SMARCC1, SMARCD1, SMARCE1, SS18, SS18L1